A drug

Properties:
Formula: C6H9O7. Na. H2O
Exact mass: 234.0352
Mol weight: 234.14

Efficacy:
Liver function improving agent

Name of this drug: Sodium glucuronate hydrate (JAN)
KEGG drug D01625
Also called: Sodium glucuronate; Guronsan (TN)

Classification:
Risk category of Japanese OTC drugs > Third-class OTC drugs > Inorganic and organic chemicals > Sodium glucuronate hydrate

Cross-references:
PubChem: 7848688
LigandBox: D01625
